Increased 11β-Hydroxysteroid dehydrogenase type 1 activity leading to MASLD progression via insulin resistance-associated mitochondrial dysfunction
Adverse outcome pathway 624, AOP-Wiki. Short name: Increased 11β-HSD1 leading to MASLD via IR-associated mitochondrial dysfunction
OECD status: Under Development

Abstract:
This adverse outcome pathway (AOP) describes a mechanistically coherent sequence linking altered glucocorticoid receptor (GR) signaling to the progression of metabolic dysfunction–associated steatotic liver disease (MASLD), including steatosis, steatohepatitis (MASH), fibrosis, and cirrhosis. The pathway integrates endocrine disruption–induced perturbations in GR signaling with systemic insulin resistance, dysregulated adipose lipolysis, increased hepatic free fatty acid (FFA) influx, hepatocellular lipotoxicity, mitochondrial dysfunction, oxidative stress, and inflammatory and fibrogenic responses within the liver. Downstream activation of Kupffer cells, hepatic stellate cells, and TGF-β signaling drives extracellular matrix deposition and fibrotic remodeling, culminating in advanced liver disease outcomes. This AOP is particularly relevant for the identification and prioritization of endocrine-disrupting chemicals (EDCs) that interfere with GR signaling and contribute to MASLD progression, supporting its application in screening, hazard identification, and the development of integrated testing strategies.

Events in order:
1. Molecular initiating event: Increase, 11β-Hydroxysteroid dehydrogenase type 1 activity [molecular level]
2. Key event: Increase, Mitochondrial dysfunction [cellular level]
3. Key event: Increase, Hepatic intracellular active glucocorticoids [cellular level]
4. Key event: Increase, Cell injury/death [cellular level]
5. Key event: Increase, Glucocorticoid receptor activation [molecular level]
6. Key event: Increase, Kupffer cell activation [cellular level]
7. Key event: Increase, Insulin resistance [organ level]
8. Key event: Increase, Adipose lipolysis [tissue level]
9. Key event: Increase, Transforming growth factor-beta signaling [molecular level]
10. Key event: Increased, Fatty acid influx [cellular level]
11. Key event: Increase, Hepatic stellate cell activation [cellular level]
12. Key event: Increase, Collagen accumulation [tissue level]
13. Key event: Increase, Hepatocellular lipotoxicity [cellular level]
14. Key event: Increase, Regenerative nodule formation [tissue level]
15. Adverse outcome: Increase, Steatohepatitis [organ level]
16. Adverse outcome: Increase, Liver steatosis [organ level]
17. Adverse outcome: Increase, Liver fibrosis [organ level]
18. Adverse outcome: Increase, Cirrhosis [organ level]

Causal links:
- Increase, 11β-Hydroxysteroid dehydrogenase type 1 activity leads to Increase, Hepatic intracellular active glucocorticoids (adjacent)
- Increase, Mitochondrial dysfunction leads to Increase, Cell injury/death (adjacent)
- Increase, Hepatic intracellular active glucocorticoids leads to Increase, Glucocorticoid receptor activation (adjacent)
- Increase, Cell injury/death leads to Increase, Kupffer cell activation (adjacent)
- Increase, Glucocorticoid receptor activation leads to Increase, Insulin resistance (adjacent)
- Increase, Kupffer cell activation leads to Increase, Steatohepatitis (adjacent)
- Increase, Insulin resistance leads to Increase, Adipose lipolysis (adjacent)
- Increase, Steatohepatitis leads to Increase, Transforming growth factor-beta signaling (adjacent)
- Increase, Adipose lipolysis leads to Increased, Fatty acid influx (adjacent)
- Increase, Transforming growth factor-beta signaling leads to Increase, Hepatic stellate cell activation (adjacent)
- Increased, Fatty acid influx leads to Increase, Liver steatosis (adjacent)
- Increase, Hepatic stellate cell activation leads to Increase, Collagen accumulation (adjacent)
- Increase, Liver steatosis leads to Increase, Hepatocellular lipotoxicity (adjacent)
- Increase, Collagen accumulation leads to Increase, Liver fibrosis (adjacent)
- Increase, Liver fibrosis leads to Increase, Regenerative nodule formation (adjacent)
- Increase, Regenerative nodule formation leads to Increase, Cirrhosis (adjacent)

Taxa (evidence): human, mouse, rat

Background:
MASLD is a highly prevalent chronic liver disease driven by metabolic dysfunction, insulin resistance, and lipotoxic stress, with increasing evidence that endocrine signaling perturbations play a critical upstream role. Glucocorticoid receptor (GR) signaling is central to the regulation of glucose and lipid metabolism, adipose tissue lipolysis, mitochondrial function, and inflammatory responses. Dysregulation of GR signaling—whether through chronic activation, impaired feedback control, or chemical interference—has been linked to systemic insulin resistance and altered lipid fluxes that place a metabolic burden on the liver.
This AOP was developed to capture the biological plausibility and mechanistic continuity between altered GR signaling and MASLD progression, with a specific emphasis on insulin resistance–associated mitochondrial dysfunction as a unifying driver of disease advancement. The pathway reflects clinically relevant disease stages and aligns with regulatory interest in identifying upstream endocrine-mediated mechanisms contributing to chronic metabolic liver disease.

Development strategy:
The development of this AOP was informed by expert-driven scoping combined with targeted literature evaluation across endocrinology, metabolic disease, toxicology, and hepatology. Initial pathway framing was based on well-established physiological roles of GR signaling in metabolic homeostasis and on clinical and experimental evidence linking glucocorticoid dysregulation to insulin resistance and fatty liver disease.
Focused literature searches were conducted to identify evidence supporting individual key events (KEs) and key event relationships (KERs), including:
-
Altered GR signaling and insulin resistance
-
Adipose tissue lipolysis and hepatic FFA influx
-
Hepatocellular lipotoxicity and mitochondrial dysfunction
-
Oxidative stress, cell injury, and inflammatory activation
-
Fibrogenic signaling pathways and disease stage progression
Priority was given to peer-reviewed human, animal, and mechanistic in vitro studies demonstrating causal or concordant relationships between upstream and downstream events. Evidence was screened for biological plausibility, consistency across models, and relevance to regulatory toxicology and EDC assessment.

Regulatory relevance (Increase, Liver steatosis):
Steatosis is a regulatory endpoint and has been used as an endpoint in many US EPA assessments, including IRIS assessments.

Regulatory relevance (Increase, Steatohepatitis):
Steatohepatitis represents a clinically recognized and pathologically defined stage of metabolic dysfunction–associated steatotic liver disease (MASLD), characterized by hepatic steatosis accompanied by hepatocellular injury and inflammation. It is a critical transition point between reversible metabolic steatosis and progressive, potentially irreversible liver pathology, including fibrosis, cirrhosis, and hepatocellular carcinoma. As such, an increase in steatohepatitis severity constitutes a biologically meaningful and adverse health outcome.
Human Health Relevance
Steatohepatitis (formerly NASH; now MASH under MASLD nomenclature) is associated with:
-
Increased risk of liver fibrosis progression
-
Elevated liver-related morbidity and mortality
-
Increased risk of hepatocellular carcinoma
-
Higher overall cardiometabolic mortality
Histologically confirmed steatohepatitis is a strong predictor of disease progression compared to simple steatosis. Therefore, regulatory concern is substantially higher once inflammatory and hepatocellular injury components are present.
Scientific Basis for Domain of Applicability
Taxonomic Applicability
The adverse outcome is highly relevant to mammals, particularly humans, due to conserved hepatic architecture, lipid metabolism, inflammatory signaling, and fibrogenic pathways. Rodent models (e.g., high-fat diet, Western diet, glucocorticoid exposure models) reliably reproduce key histopathological features of steatohepatitis, including:
-
Steatosis with hepatocyte ballooning
-
Lobular inflammation
-
Early perisinusoidal fibrosis
This cross-species concordance supports high biological plausibility within Mammalia.
Life Stage Applicability
The adverse outcome is most relevant in adolescent and adult life stages, where metabolic systems are fully developed and chronic exposure conditions can lead to progressive disease. While pediatric MASLD exists, the majority of mechanistic and regulatory evidence derives from adult populations and adult rodent models.
Sex Applicability
Steatohepatitis occurs in both males and females. Sex differences in susceptibility and progression rate have been reported, likely reflecting hormonal influences on lipid metabolism and inflammation. However, the pathological entity and its progression mechanisms are conserved across sexes.
Weight of Evidence for Adversity
The weight of evidence supporting steatohepatitis as an adverse outcome is strong based on:
-
Clinical Evidence
-
Histologically confirmed steatohepatitis predicts fibrosis progression and mortality.
-
Longitudinal human studies demonstrate increased liver-related outcomes compared to simple steatosis.
-
Pathophysiological Evidence
-
Hepatocyte ballooning reflects cellular injury and cytoskeletal disruption.
-
Inflammatory infiltration drives sustained tissue damage and fibrogenesis.
-
Cytokine and TGF-β signaling link inflammation directly to fibrosis progression.
-
Consistency Across Models
-
Reproducible induction in multiple rodent models.
-
Mechanistic concordance between experimental systems and human disease.
-
Irreversibility Consideration
-
While early steatohepatitis may be partially reversible, sustained inflammation significantly increases the probability of irreversible fibrosis.
Regulatory Relevance
An increase in steatohepatitis severity represents:
-
A clear adverse effect at the organ level
-
A progression beyond adaptive metabolic perturbation
-
A disease-defining pathological state recognized in clinical practice
From a regulatory perspective, this adverse outcome is relevant for:
-
Hazard identification
-
Chronic toxicity assessment
-
Endocrine and metabolic disruptor evaluation
-
Integration into adverse outcome pathways supporting chemical prioritization
Because steatohepatitis is a well-defined diagnostic and pathological entity with established clinical consequences, it provides a robust anchor for AOP-based risk assessment frameworks.

Regulatory relevance (Increase, Liver fibrosis):
From the OECD - GUIDANCE DOCUMENT ON DEVELOPING AND ASSESSING ADVERSE OUTCOME PATHWAYS - Series on Testing and Assessment 18: "...an adverse effect that is of regulatory interest (e.g. repeated dose liver fibrosis)"

Regulatory relevance (Increase, Cirrhosis):
An increase in cirrhosis represents:
-
A severe, adverse organ-level outcome
-
Largely irreversible structural liver damage
-
A major determinant of liver-related morbidity and mortality
From a regulatory perspective, cirrhosis constitutes a high-concern adverse outcome suitable for:
-
Chronic toxicity hazard identification
-
Chemical prioritization
-
Risk assessment frameworks
Because cirrhosis reflects irreversible architectural and functional liver impairment, it anchors the most severe end of MASLD progression within the AOP network.

Overall assessment:
This AOP is biologically plausible and supported by a substantial body of empirical evidence linking endocrine disruption, insulin resistance, mitochondrial dysfunction, and MASLD progression. The sequence of events reflects conserved metabolic and inflammatory processes observed across species, with strong concordance between experimental models and human disease pathology.
The AOP is well-suited for regulatory applications focused on hazard identification and prioritization, particularly for chemicals that modulate GR signaling but may not induce overt liver toxicity in short-term assays. While quantitative understanding varies across individual KERs, the overall weight of evidence supports the use of this AOP in integrated testing and assessment frameworks rather than as a stand-alone risk assessment tool.

Domain of applicability:
-
Taxa: Primarily mammals (rodents and humans)
-
Life stage: Adolescents and adults (relevance highest in metabolically mature organisms)
-
Sex: Both sexes; sex-specific sensitivity may occur due to hormonal and metabolic differences
-
Biological context: Metabolic dysfunction, obesity, insulin resistance, and chronic endocrine perturbation
The AOP is most applicable under conditions of sustained metabolic stress and is not intended to represent acute liver injury mechanisms.

Essentiality of the key events:
Essentiality of the KEs is supported by both direct and indirect evidence demonstrating that modulation of upstream events alters the occurrence or severity of downstream outcomes:
-
Altered GR signaling: Experimental and clinical modulation of GR activity directly influences insulin sensitivity, lipid metabolism, and hepatic fat accumulation.
-
Insulin resistance: Genetic and pharmacological interventions that exacerbate or alleviate insulin resistance correspondingly increase or reduce hepatic steatosis and progression to MASH.
-
Mitochondrial dysfunction and oxidative stress: Restoration of mitochondrial function or antioxidant capacity attenuates hepatocellular injury, inflammation, and fibrogenesis.
-
Inflammatory and fibrogenic activation: Inhibition of Kupffer cell activation, hepatic stellate cell activation, or TGF-β signaling reduces fibrosis progression in multiple models.
Collectively, these findings support the essential role of each KE in driving the downstream sequence leading to adverse liver outcomes.

Weight of evidence:
Across the KERs in this AOP:
-
Biological plausibility is strong, grounded in established metabolic and inflammatory signaling pathways.
-
Empirical support is moderate to strong, with consistent directional responses observed across species and experimental systems.
-
Quantitative understanding is emerging, particularly for relationships linking insulin resistance, mitochondrial dysfunction, and oxidative stress, though gaps remain in defining precise thresholds and response-response relationships.
Overall, the weight of evidence supports a coherent and credible AOP suitable for regulatory use.

Known modulating factors:
Modulating Factor (MF) | Influence or Outcome | KER(s) involved
Nutritional status (e.g., high-fat diet) | Exacerbates insulin resistance and hepatic lipotoxicity | GR signaling → insulin resistance; FFA influx → steatosis
Sex hormones | Modulate GR sensitivity and metabolic responses | GR signaling → insulin resistance
Genetic susceptibility | Alters mitochondrial resilience and fibrotic responses | Mitochondrial dysfunction → oxidative stress; fibrosis progression
Inflammatory milieu | Amplifies cell injury and fibrogenesis | Oxidative stress → inflammation → fibrosis

Quantitative considerations:
Quantitative data are available for several individual KERs (e.g., insulin resistance–steatosis, mitochondrial dysfunction–oxidative stress), but an integrated quantitative AOP model is not yet established. This AOP is therefore best applied in a qualitative or semi-quantitative context to support screening and prioritization rather than definitive risk characterization.

Potential applications:
This AOP may support:
-
Screening and prioritization of GR-modulating chemicals as potential MASLD contributors
-
Development of integrated testing strategies combining endocrine, metabolic, and hepatic endpoints
-
Grouping and read-across of EDCs with shared GR-mediated modes of action
-
Identification of high-value key events for assay development and refinement